Text mining of the figure suggests these Homo sapiens genes: ABI3

Caption: ABA induces the activity of WRKY6, and WRKY6 binds to the RAV1 promoter to repress RAV1 expression. RAV1 directly represses the expression of ABI3, ABI4 and ABI5, which promote seed germination and early seedling development.
Paper: Arabidopsis WRKY6 Transcription Factor Acts as a Positive Regulator of Abscisic Acid Signaling during Seed Germination and Early Seedling Development. Yun Huang, et al. PLoS Genet. 2016 Feb;12(2):e1005833. PMC4734665, F12
Pathway figure: Arabidopsis WRKY6 Transcription Factor Acts as a Positive Regulator of Abscisic Acid Signaling during Seed Germination and Early Seedling Development
